8-O-methylfusarubin biosynthesis (MetaCyc pathway; reactions matched in BKMS-react)

1. acetyl-CoA + malonyl-CoA + soluble [acyl-carrier protein] + H+ = pentadecane-2,4,6,8,10,12,14-heptonyl-[acp] + coenzyme A + CO2
   enzyme:  (EC 2.3.1)
   note: natural substrates, generic, protein
   ids: MetaCyc RXN-16855
2. S-adenosyl-L-methionine + 6-O-demethylfusarubinaldehyde = fusarubinaldehyde + S-adenosyl-L-homocysteine + H+
   enzyme:  (EC 2.1.1)
   note: natural substrates
   ids: MetaCyc RXN-16857
3. S-adenosyl-L-methionine + fusarubinaldehyde = 8-O-methylfusarubinaldehyde + S-adenosyl-L-homocysteine + H+
   enzyme:  (EC 2.1.1)
   note: natural substrates
   ids: MetaCyc RXN-16858
4. 8-O-methylfusarubinaldehyde + NADPH + H+ + dioxygen = 8-O-methyl-5-hydroxy-fusarubinaldehyde + NADP+ + H2O
   enzyme:  (EC 1.14.13)
   note: natural substrates
   ids: MetaCyc RXN-16859
5. 8-O-methyl-5-hydroxy-fusarubinaldehyde + NADPH + H+ + dioxygen = 8-O-methyl-5,10-dihydroxy-fusarubinaldehdye + NADP+ + H2O
   enzyme:  (EC 1.14.13)
   note: natural substrates
   ids: MetaCyc RXN-16860
6. pentadecane-2,4,6,8,10,12,14-heptonyl-[acp] + NADPH + H+ = 6-O-demethylfusarubinaldehyde + soluble [acyl-carrier protein] + H2O + NADP+
   enzyme:  (EC 2.3.1)
   note: natural substrates, generic, protein
   ids: MetaCyc RXN-16856
7. pentadecane-2,4,6,8,10,12,14-heptonyl-[acp] + NADH + H+ = 6-O-demethylfusarubinaldehyde + soluble [acyl-carrier protein] + H2O + NAD+
   enzyme:  (EC 2.3.1)
   note: natural substrates, generic, protein
   ids: MetaCyc RXN-16856_WOP
8. 8-O-methylfusarubinaldehyde = 8-O-methyl-13-carboxynorjavanicin
   enzyme: no enzyme assigned
   note: natural substrates
   ids: MetaCyc RXN-16864
9. 8-O-methyl-5,10-dihydroxy-fusarubinaldehdye = 8-O-methylfusarubin alcohol
   enzyme:  (EC 1.1.1)
   note: natural substrates
   ids: MetaCyc RXN-16861
10. 8-O-methyl-13-carboxynorjavanicin + H+ = 8-O-methyl-fusarubinlactone
   enzyme: no enzyme assigned
   note: natural substrates
   ids: MetaCyc RXN-16865
11. 8-O-methyl-13-carboxynorjavanicin = 8-O-methyl-13-hydroxynorjavanicin + CO2
   enzyme: no enzyme assigned
   note: natural substrates
   ids: MetaCyc RXN-16867
12. 8-O-methylfusarubin alcohol = 8-O-methylfusarubin
   enzyme: no enzyme assigned
   note: natural substrates
   ids: MetaCyc RXN-16862
13. 8-O-methylfusarubin alcohol = 8-O-methylnectriafurone
   enzyme: no enzyme assigned
   note: natural substrates
   ids: MetaCyc RXN-16863
14. 8-O-methyl-fusarubinlactone = 8-O-methylanhydrofusarubinlactol
   enzyme: no enzyme assigned
   note: natural substrates
   ids: MetaCyc RXN-16866
Gene names in square brackets are Swiss-Prot proteins with that EC number.